Ras-related protein Rab-20
KEGG ortholog K07911
Symbol: RAB20

Functional classification:
  KEGG Orthology (KO) > Brite Hierarchies > Protein families: signaling and cellular processes > GTP-binding proteins
  GTP-binding proteins > Small (monomeric) G-proteins > Rab Family > Rab20/21/24 [OT]

Genes in model organisms:
  Homo sapiens (human): RAB20
  Mus musculus (house mouse): Rab20
  Rattus norvegicus (rat): Rab20
  Danio rerio (zebrafish): rab20

References:
  Seto S et al. Rab GTPases regulating phagosome maturation are differentially recruited to mycobacterial phagosomes. Traffic 12:407-20 (2011) doi:10.1111/j.1600-0854.2011.01165.x
